cell division topological specificity factor MinE (minE, PA3245)

Organism: Pseudomonas aeruginosa PAO1
Location: Cytoplasmic
General function: FtsZ-dependent cytokinesis, regulation of barrier septum assembly, cell division

Gene Ontology:
Process: FtsZ-dependent cytokinesis; regulation of barrier septum assembly; cell division